MNXR201809: reaction in the MetaNetX namespace

Reaction: 2 diphosphate + H(+) + 2 AMP + polyporic acid = 2 ATP + 2 3-phenylpyruvate
Mass and charge balanced.
Compounds:
- diphosphate (MNXM11; chebi:33019), HO7P2, charge -3, SMILES [H]OP(=O)([O-])OP(=O)([O-])[O-]
- H(+) (MNXM1; mnx:PROTON), H, charge 1, SMILES [H+]
- AMP (MNXM728294; chebi:456215), C10H12N5O7P, charge -2, SMILES NC1=NC=NC2=C1N=CN2[C@@H]1O[C@H](COP(=O)([O-])[O-])[C@@H](O)[C@H]1O
- polyporic acid (MNXM747543; chebi:192516), C18H11O4, charge -1, SMILES O=C1C(O)=C(C2=CC=CC=C2)C(=O)C([O-])=C1C1=CC=CC=C1
- ATP (MNXM3; chebi:30616), C10H12N5O13P3, charge -4, SMILES NC1=NC=NC2=C1N=CN2[C@@H]1O[C@H](COP(=O)([O-])OP(=O)([O-])OP(=O)([O-])[O-])[C@@H](O)[C@H]1O
- 3-phenylpyruvate (MNXM730221; chebi:18005), C9H7O3, charge -1, SMILES O=C([O-])C(=O)CC1=CC=CC=C1

The same reaction in each source database:
- Rhea 72883: 2 3-phenylpyruvate + 2 ATP = polyporic acid + 2 AMP + 2 diphosphate + H(+)
